sodium arsenite (part 52 of 66)
Homo sapiens, Comparative Toxicogenomics Database, MeSH C017947

- MALAT1 mRNA affects the reaction [[[sodium arsenite results in increased abundance of arsenite] which results in increased cell-cell signaling via exosome] which results in increased hepatic stellate cell proliferation], in Hepatocytes, Cell Line (PMID 31513886)
- MIR26B mRNA affects the reaction [MALAT1 mRNA affects the reaction [[[sodium arsenite results in increased abundance of arsenite] which results in increased cell-cell signaling via exosome] which results in increased expression of ACTA2 protein]], in Hepatocytes, Cell Line (PMID 31513886)
- MIR26B mRNA affects the reaction [MALAT1 mRNA affects the reaction [[[sodium arsenite results in increased abundance of arsenite] which results in increased cell-cell signaling via exosome] which results in increased expression of COL1A2 protein]], in Hepatocytes, Cell Line (PMID 31513886)
- MIR26B mRNA affects the reaction [MALAT1 mRNA affects the reaction [[[sodium arsenite results in increased abundance of arsenite] which results in increased cell-cell signaling via exosome] which results in increased expression of PCNA protein]], in Hepatocytes, Cell Line (PMID 31513886)
- MIR26B mRNA affects the reaction [MALAT1 mRNA affects the reaction [[[sodium arsenite results in increased abundance of arsenite] which results in increased cell-cell signaling via exosome] which results in increased hepatic stellate cell proliferation]], in Hepatocytes, Cell Line (PMID 31513886)
- [sodium arsenite results in increased abundance of arsenite] which results in increased cell-cell signaling via exosome, in Hepatocytes, Cell Line (PMID 31513886)
- [[sodium arsenite results in increased abundance of arsenite] which results in increased cell-cell signaling via exosome] which results in decreased expression of MIR26B mRNA, in Hepatocytes, Cell Line (PMID 31513886)
- [[sodium arsenite results in increased abundance of arsenite] which results in increased cell-cell signaling via exosome] which results in increased expression of ACTA2 protein, in Hepatocytes, Cell Line (PMID 31513886)
- [[sodium arsenite results in increased abundance of arsenite] which results in increased cell-cell signaling via exosome] which results in increased expression of COL1A2 protein, in Hepatocytes, Cell Line (PMID 31513886)
- [[sodium arsenite results in increased abundance of arsenite] which results in increased cell-cell signaling via exosome] which results in increased expression of PCNA protein, in Hepatocytes, Cell Line (PMID 31513886)
- [[sodium arsenite results in increased abundance of arsenite] which results in increased cell-cell signaling via exosome] which results in increased hepatic stellate cell activation, in Hepatocytes, Cell Line (PMID 31513886)
- [[sodium arsenite results in increased abundance of arsenite] which results in increased cell-cell signaling via exosome] which results in increased hepatic stellate cell proliferation, in Hepatocytes, Cell Line (PMID 31513886)
- [[sodium arsenite results in increased abundance of arsenite] which results in increased cell-cell signaling via exosome] which results in increased transport of MALAT1 mRNA, in Hepatocytes, Cell Line (PMID 31513886)
- 2,2',4,4'-tetrabromodiphenyl ether promotes the reaction [[sodium arsenite results in increased abundance of Arsenic] which results in increased cell chemotaxis], in Liver, Cell Line, Transformed (PMID 39922519)
- 2-(4-morpholinyl)-8-phenyl-4H-1-benzopyran-4-one inhibits the reaction [[sodium arsenite results in increased abundance of Arsenic] which results in increased cell chemotaxis], in PC-3 Cells (PMID 39818140)
- 2-(4-morpholinyl)-8-phenyl-4H-1-benzopyran-4-one inhibits the reaction [[sodium arsenite results in increased abundance of Arsenic] which results in increased cell chemotaxis], in Prostate, Cell Line, Tumor (PMID 39818140)
- Arginine promotes the reaction [sodium arsenite results in increased cell chemotaxis], in Colon, Cell Line, Tumor (PMID 36989763)
- Glutamine promotes the reaction [sodium arsenite results in increased cell chemotaxis], in Colon, Cell Line, Tumor (PMID 36989763)
- NFE2L2 protein affects the reaction [[sodium arsenite results in increased abundance of arsenite] which results in increased cell chemotaxis], in HaCaT Cells (PMID 31781319)
- sodium arsenite results in decreased cell chemotaxis, in Pancreas, Cell Line, Tumor (PMID 36989763)
- sodium arsenite results in decreased cell chemotaxis, in Ovary, Cell Line, Tumor (PMID 36989763)
- [sodium arsenite results in increased abundance of Arsenic] promotes the reaction [2,2',4,4'-tetrabromodiphenyl ether results in increased cell chemotaxis], in Liver, Cell Line, Transformed (PMID 39922519)
- [sodium arsenite results in increased abundance of Arsenic] which results in increased cell chemotaxis, in Bronchi, Epithelial Cells, Cell Line (PMID 32645460)
- [sodium arsenite results in increased abundance of Arsenic] which results in increased cell chemotaxis, in Liver, Cell Line, Transformed (PMID 39922519)
- [sodium arsenite results in increased abundance of Arsenic] which results in increased cell chemotaxis, in PC-3 Cells (PMID 39818140)
- [sodium arsenite results in increased abundance of Arsenic] which results in increased cell chemotaxis, in Prostate, Cell Line, Tumor (PMID 39818140)
- [sodium arsenite results in increased abundance of arsenite] which results in increased cell chemotaxis, in HaCaT Cells (PMID 31781319)
- sodium arsenite results in increased cell chemotaxis, in Colon, Cell Line, Tumor (PMID 36989763)
- SQSTM1 protein affects the reaction [[sodium arsenite results in increased abundance of arsenite] which results in increased cell chemotaxis], in HaCaT Cells (PMID 31781319)
- sodium arsenite results in decreased cell cycle, in Skin, Cell Line, Tumor (PMID 20390378)
- Sodium Selenite inhibits the reaction [sodium arsenite results in decreased cell cycle], in Skin, Cell Line, Tumor (PMID 20390378)
- [Benzo(a)pyrene co-treated with Cadmium Chloride co-treated with lead acetate co-treated with sodium arsenite] results in increased cell death, in Hep G2 Cells (PMID 29502740)
- [Benzo(a)pyrene co-treated with Cadmium Chloride co-treated with sodium arsenite] results in increased cell death, in Hep G2 Cells (PMID 29502740)
- [Benzo(a)pyrene co-treated with lead acetate co-treated with sodium arsenite] results in increased cell death, in Hep G2 Cells (PMID 29502740)
- [Benzo(a)pyrene co-treated with sodium arsenite] results in increased cell death, in Hep G2 Cells (PMID 29502740)
- [fisetin co-treated with sodium arsenite] results in increased cell death, in Keratinocytes, Cell Line, Transformed (PMID 29049844)
- PTEN protein affects the reaction [sodium arsenite results in increased cell death], in Astrocytes, Cell Line, Tumor (PMID 33256086)
- [Silybin co-treated with sodium arsenite] results in increased cell death, in Keratinocytes, Cell Line, Transformed (PMID 29049844)
- [sodium arsenite results in increased abundance of Arsenic] which results in increased cell death, in Hep G2 Cells (PMID 33497711)
- sodium arsenite results in increased cell death, in Fibroblasts, Cell Line (PMID 16614167)
- sodium arsenite results in increased cell death, in MCF-7 Cells (PMID 26148435)
- sodium arsenite results in increased cell death, in Hep G2 Cells (PMID 24535192, 32524993)
- sodium arsenite results in increased cell death, in Urothelium, Cell Line, Transformed (PMID 23994116)
- sodium arsenite results in increased cell death, in Bronchi, Epithelial Cells (PMID 28942193)
- sodium arsenite results in increased cell death, in Blood, Cell Line, Tumor (PMID 30125548)
- sodium arsenite results in increased cell death, in Hepatocytes, Stem Cells, Cell Line, Tumor (PMID 29301061)
- sodium arsenite results in increased cell death, in Neuroglia, Cell Line, Tumor (PMID 33256086)
- sodium arsenite results in increased cell death, in Astrocytes, Cell Line, Tumor (PMID 33256086)
- sodium arsenite results in increased cell death, in Prostate, Cell Line, Tumor (PMID 33256086)
- sodium arsenite results in increased cell death, in Lung, Cell Line, Tumor, Mitochondria (PMID 36958258)
- sodium selenide affects the reaction [sodium arsenite results in increased cell death], in Hep G2 Cells (PMID 32524993)
- TP53 protein inhibits the reaction [sodium arsenite results in increased cell death], in Fibroblasts, Cell Line (PMID 16614167)
- DAB2 protein affects the reaction [[sodium arsenite co-treated with VEGFA protein] results in increased cell differentiation], in Liver, Endothelial Cells, Cell Line (PMID 29044176)
- [sodium arsenite co-treated with VEGFA protein] results in increased cell differentiation, in Liver, Endothelial Cells, Cell Line (PMID 29044176)
- sodium arsenite results in decreased cell differentiation, in Hepatocytes, Stem Cells, Cell Line, Tumor (PMID 29301061)
- 4-methyl-N1-(3-phenylpropyl)benzene-1,2-diamine promotes the reaction [sodium arsenite results in decreased cell growth], in HL-60 Cells (PMID 30125548)
- Acetylcysteine inhibits the reaction [sodium arsenite results in decreased cell growth], in HCT116 Cells (PMID 28690196)
- Acetylcysteine inhibits the reaction [sodium arsenite results in decreased cell growth], in Colon, Cell Line, Tumor (PMID 28690196)
- Acetylcysteine inhibits the reaction [[TNF protein co-treated with sodium arsenite] results in decreased cell growth], in HeLa Cells (PMID 29479036)
- [Buthionine Sulfoximine co-treated with sodium arsenite] results in decreased cell growth, in Lung, Epithelial Cells, Cell Line (PMID 30738023)
- Buthionine Sulfoximine inhibits the reaction [daphnetin inhibits the reaction [sodium arsenite results in decreased cell growth]], in Lung, Epithelial Cells, Cell Line (PMID 30738023)
- daphnetin inhibits the reaction [sodium arsenite results in decreased cell growth], in Lung, Epithelial Cells, Cell Line (PMID 30738023)
- fisetin affects the reaction [sodium arsenite affects cell growth], in Keratinocytes, Cell Line, Transformed (PMID 29049844)
- HSF1 protein affects the reaction [[sodium arsenite co-treated with Tretinoin] results in decreased cell growth], in MCF-7 Cells (PMID 30309986)
- Melatonin inhibits the reaction [sodium arsenite results in decreased cell growth], in Kidney, Epithelial Cells, Cell Line, Transformed (PMID 29763682)
- NFE2L2 protein affects the reaction [daphnetin inhibits the reaction [sodium arsenite results in decreased cell growth]], in Lung, Epithelial Cells, Cell Line (PMID 30738023)
- PTEN protein affects the reaction [sodium arsenite results in decreased cell growth], in Neuroglia, Cell Line, Tumor (PMID 33256086)
- PTEN protein affects the reaction [sodium arsenite results in decreased cell growth], in Astrocytes, Cell Line, Tumor (PMID 33256086)
- pyrrolidine dithiocarbamic acid promotes the reaction [sodium arsenite results in decreased cell growth], in HL-60 Cells (PMID 30125548)
- Silybin affects the reaction [sodium arsenite affects cell growth], in Keratinocytes, Cell Line, Transformed (PMID 29049844)
- sodium arsenite affects cell growth, in Ureter, Cell Line, Transformed (PMID 29528074)
- sodium arsenite affects cell growth, in Keratinocytes, Cell Line, Transformed (PMID 29049844)
- sodium arsenite affects the reaction [HSF1 protein affects the reaction [Tretinoin results in decreased cell growth]], in MCF-7 Cells (PMID 30309986)
- [sodium arsenite co-treated with Tretinoin] results in decreased cell growth, in MCF-7 Cells (PMID 30309986)
- sodium arsenite promotes the reaction [tetrandrine results in decreased cell growth], in Breast, Cell Line, Tumor (PMID 30123091)
- sodium arsenite results in decreased cell growth, in HeLa Cells (PMID 29479036)
- sodium arsenite results in decreased cell growth, in Bronchi, Epithelial Cells, Cell Line (PMID 29680375)
- sodium arsenite results in decreased cell growth, in HL-60 Cells (PMID 30125548)
- sodium arsenite results in decreased cell growth, in B-Lymphocytes, Cell Line, Tumor (PMID 29039521)
- sodium arsenite results in decreased cell growth, in B-Lymphocytes, Cell Line, Transformed (PMID 29039521)
- sodium arsenite results in decreased cell growth, in Lung, Epithelial Cells, Cell Line (PMID 30738023)
- sodium arsenite results in decreased cell growth, in HCT116 Cells (PMID 28690196)
- sodium arsenite results in decreased cell growth, in Colon, Cell Line, Tumor (PMID 28690196)
- sodium arsenite results in decreased cell growth, in Breast, Cell Line, Tumor (PMID 30123091)
- sodium arsenite results in decreased cell growth, in Kidney, Epithelial Cells, Cell Line, Transformed (PMID 29763682)
- sodium arsenite results in decreased cell growth, in Neuroglia, Cell Line, Tumor (PMID 33256086)
- sodium arsenite results in decreased cell growth, in Astrocytes, Cell Line, Tumor (PMID 33256086)
- [sodium arsenite results in increased abundance of arsenite] which affects cell growth, in Hep G2 Cells (PMID 23534459)
- sodium arsenite results in increased cell growth, in Kidney Tubules, Proximal, Cell Line (PMID 30191986)
- tetrandrine promotes the reaction [sodium arsenite results in decreased cell growth], in Breast, Cell Line, Tumor (PMID 30123091)
- [TNF protein co-treated with sodium arsenite] results in decreased cell growth, in HeLa Cells (PMID 29479036)
- Wortmannin inhibits the reaction [sodium arsenite promotes the reaction [tetrandrine results in decreased cell growth]], in Breast, Cell Line, Tumor (PMID 30123091)
- Wortmannin inhibits the reaction [tetrandrine promotes the reaction [sodium arsenite results in decreased cell growth]], in Breast, Cell Line, Tumor (PMID 30123091)
- Acetylcysteine inhibits the reaction [[sodium arsenite results in increased abundance of arsenite] which results in decreased cell migration], in Neural Stem Cells (PMID 31272005)
- Buthionine Sulfoximine promotes the reaction [[sodium arsenite results in increased abundance of arsenite] which results in decreased cell migration], in Neural Stem Cells (PMID 31272005)
- DAB2 protein affects the reaction [[sodium arsenite co-treated with VEGFA protein] results in increased cell migration], in Liver, Endothelial Cells, Cell Line (PMID 29044176)
- [sodium arsenite co-treated with VEGFA protein] results in increased cell migration, in Liver, Endothelial Cells, Cell Line (PMID 29044176)
- [sodium arsenite results in increased abundance of arsenite] which results in decreased cell migration, in Neural Stem Cells (PMID 31272005)
- sodium arsenite results in increased cell migration, in Liver, Cell Line (PMID 28888487)
- SQSTM1 protein affects the reaction [sodium arsenite results in increased cell migration], in Liver, Cell Line (PMID 28888487)
- 2-(2-amino-3-methoxyphenyl)-4H-1-benzopyran-4-one promotes the reaction [sodium arsenite results in decreased cell population proliferation], in Hepatocytes, Cell Line (PMID 25201354)
- 2-tert-butylhydroquinone affects the reaction [sodium arsenite results in decreased cell population proliferation], in Cell Line (PMID 24970285)
- 4,6-dimorpholino-N-(4-nitrophenyl)-1,3,5-triazin-2-amine promotes the reaction [sodium arsenite results in increased cell population proliferation], in Ureter, Epithelial Cells, Cell Line, Transformed (PMID 38977090)
- Acetylcysteine inhibits the reaction [sodium arsenite results in decreased cell population proliferation], in Hepatocytes, Cell Line (PMID 25201354)
- ATM protein affects the reaction [sodium arsenite results in decreased cell population proliferation], in Fibroblasts, Cell Line (PMID 38096740)
- Buthionine Sulfoximine inhibits the reaction [sodium arsenite results in increased cell population proliferation], in Hepatocytes, Cell Line (PMID 25201354)
- Buthionine Sulfoximine promotes the reaction [sodium arsenite results in decreased cell population proliferation], in Hepatocytes, Cell Line (PMID 25201354)
- Curcumin inhibits the reaction [sodium arsenite results in decreased cell population proliferation], in Keratinocytes, Cell Line, Transformed (PMID 23710286)
- DAB2 protein affects the reaction [[sodium arsenite co-treated with VEGFA protein] results in increased cell population proliferation], in Liver, Endothelial Cells, Cell Line (PMID 29044176)
- DDX1 protein affects the reaction [sodium arsenite results in decreased cell population proliferation], in Fibroblasts, Cell Line (PMID 38096740)
- Deoxyglucose inhibits the reaction [4,6-dimorpholino-N-(4-nitrophenyl)-1,3,5-triazin-2-amine promotes the reaction [sodium arsenite results in increased cell population proliferation]], in Ureter, Epithelial Cells, Cell Line, Transformed (PMID 38977090)
- Deoxyglucose inhibits the reaction [roxadustat promotes the reaction [sodium arsenite results in increased cell population proliferation]], in Ureter, Epithelial Cells, Cell Line, Transformed (PMID 38977090)
- Deoxyglucose inhibits the reaction [sodium arsenite results in increased cell population proliferation], in Liver, Epithelial Cells, Cell Line (PMID 27287256)
- Deoxyglucose inhibits the reaction [sodium arsenite results in increased cell population proliferation], in Ureter, Epithelial Cells, Cell Line, Transformed (PMID 38977090)
- EPAS1 protein affects the reaction [sodium arsenite results in increased cell population proliferation], in Kidney Tubules, Proximal, Cell Line (PMID 30334557)
- ferulic acid inhibits the reaction [[sodium arsenite results in increased abundance of Arsenic] which results in decreased cell population proliferation], in Caco-2 Cells (PMID 38881217)
- fisetin inhibits the reaction [sodium arsenite results in increased cell population proliferation], in Keratinocytes, Cell Line, Transformed (PMID 29049844)
- FTO protein affects the reaction [sodium arsenite results in increased cell population proliferation], in HaCaT Cells (PMID 36444808)
- Fulvestrant inhibits the reaction [sodium arsenite results in increased cell population proliferation], in Breast, Cell Line, Tumor (PMID 25728338)
- HSF1 protein affects the reaction [[sodium arsenite co-treated with Tretinoin] results in decreased cell population proliferation], in MCF-7 Cells (PMID 30309986)
- Letrozole inhibits the reaction [sodium arsenite results in increased cell population proliferation], in Breast, Cell Line (PMID 24068038)
- MCL1 protein affects the reaction [[[sodium arsenite results in increased abundance of Arsenic] which co-treated with Benzo(a)pyrene] inhibits the reaction [ABT-737 results in decreased cell population proliferation]], in Bronchi, Cell Line, Transformed (PMID 32802178)
- METTL3 protein affects the reaction [sodium arsenite results in increased cell population proliferation], in HaCaT Cells (PMID 36444808)
- ML-265 inhibits the reaction [sodium arsenite results in increased cell population proliferation], in Ureter, Epithelial Cells, Cell Line, Transformed (PMID 38977090)
- roxadustat promotes the reaction [sodium arsenite results in increased cell population proliferation], in Ureter, Epithelial Cells, Cell Line, Transformed (PMID 38977090)
- RTKI cpd inhibits the reaction [sodium arsenite results in increased cell population proliferation], in Cecum, Cell Line, Tumor (PMID 28974440)
- SB 203580 inhibits the reaction [sodium arsenite results in increased cell population proliferation], in Hepatocytes, Cell Line (PMID 25201354)
- Silybin inhibits the reaction [sodium arsenite results in increased cell population proliferation], in Keratinocytes, Cell Line, Transformed (PMID 29049844)
- sodium arsenite affects cell population proliferation, in Ureter, Cell Line, Transformed (PMID 29528074)
- sodium arsenite affects cell population proliferation, in HaCaT Cells (PMID 34032870)
- sodium arsenite affects the reaction [HSF1 protein affects the reaction [Tretinoin results in decreased cell population proliferation]], in MCF-7 Cells (PMID 30309986)
- [sodium arsenite co-treated with Tretinoin] results in decreased cell population proliferation, in MCF-7 Cells (PMID 30309986)
- [sodium arsenite co-treated with VEGFA protein] results in increased cell population proliferation, in Liver, Endothelial Cells, Cell Line (PMID 29044176)
- sodium arsenite inhibits the reaction [EDN1 protein results in increased cell population proliferation], in Melanocytes, Cells, Cultured (PMID 28470405)
- sodium arsenite inhibits the reaction [Tamoxifen inhibits the reaction [Estradiol results in increased cell population proliferation]], in MCF-7 Cells (PMID 30664189)
- sodium arsenite promotes the reaction [Estradiol results in increased cell population proliferation], in Prostate, Epithelial Cells, Cell Line (PMID 23804311)
- sodium arsenite results in decreased cell population proliferation, in Hepatocytes, Cell Line (PMID 25201354)
- sodium arsenite results in decreased cell population proliferation, in Embryo, Mammalian, Kidney, Cell Line (PMID 24962574)
- sodium arsenite results in decreased cell population proliferation, in Cell Line (PMID 24970285)
- sodium arsenite results in decreased cell population proliferation, in Epithelial Cells, Cell Line (PMID 26878773)
- sodium arsenite results in decreased cell population proliferation, in Keratinocytes, Cell Line, Transformed (PMID 23710286)
- sodium arsenite results in decreased cell population proliferation, in Urothelium, Cell Line, Transformed (PMID 23994116)
- sodium arsenite results in decreased cell population proliferation, in Melanocytes, Cells, Cultured (PMID 28470405)
- sodium arsenite results in decreased cell population proliferation, in Hepatic Stellate Cells, Cell Line, Transformed (PMID 36089002)
- sodium arsenite results in decreased cell population proliferation, in Hepatic Stellate Cells, Cell Line, Tumor (PMID 36089002)
- sodium arsenite results in decreased cell population proliferation, in Colon, Cell Line, Tumor (PMID 36989763)
- sodium arsenite results in decreased cell population proliferation, in Hep G2 Cells (PMID 37894918)
- sodium arsenite results in decreased cell population proliferation, in Fibroblasts, Cell Line (PMID 38096740)
- [[sodium arsenite results in increased abundance of Arsenic] which co-treated with Benzo(a)pyrene] inhibits the reaction [ABT-737 results in decreased cell population proliferation], in Bronchi, Cell Line, Transformed (PMID 32802178)
- [sodium arsenite results in increased abundance of Arsenic] which results in decreased cell population proliferation, in Caco-2 Cells (PMID 38881217)
- [sodium arsenite results in increased abundance of Arsenic] which results in increased cell population proliferation, in Bronchi, Epithelial Cells, Cell Line, Transformed (PMID 37061066)
- sodium arsenite results in increased cell population proliferation, in Breast, Cell Line (PMID 24068038)
- sodium arsenite results in increased cell population proliferation, in Prostate, Epithelial Cells, Cell Line (PMID 23804311)
- sodium arsenite results in increased cell population proliferation, in Hepatocytes, Cell Line (PMID 25201354)
- sodium arsenite results in increased cell population proliferation, in Lung, Epithelial Cells, Cell Line, Transformed (PMID 25804888)
- sodium arsenite results in increased cell population proliferation, in Breast, Cell Line, Tumor (PMID 25728338)
- sodium arsenite results in increased cell population proliferation, in MCF-7 Cells (PMID 25728338)
- sodium arsenite results in increased cell population proliferation, in Lung, Cell Line (PMID 25879800)
- sodium arsenite results in increased cell population proliferation, in Liver, Epithelial Cells, Cell Line (PMID 27287256)
- sodium arsenite results in increased cell population proliferation, in Cecum, Cell Line, Tumor (PMID 28974440)
- sodium arsenite results in increased cell population proliferation, in Keratinocytes, Cell Line (PMID 29207610)
- sodium arsenite results in increased cell population proliferation, in Kidney Tubules, Proximal, Cell Line (PMID 30334557)
- sodium arsenite results in increased cell population proliferation, in Keratinocytes, Cell Line, Transformed (PMID 29049844)
- sodium arsenite results in increased cell population proliferation, in HaCaT Cells (PMID 36444808)
- sodium arsenite results in increased cell population proliferation, in Urothelium, Cell Line, Transformed (PMID 35954277)
- sodium arsenite results in increased cell population proliferation, in Hepatic Stellate Cells, Cell Line, Transformed (PMID 38477077)
- sodium arsenite results in increased cell population proliferation, in Ureter, Epithelial Cells, Cell Line, Transformed (PMID 38977090)
- WZB117 inhibits the reaction [sodium arsenite results in increased cell population proliferation], in Ureter, Epithelial Cells, Cell Line, Transformed (PMID 38977090)
- YTHDF1 protein affects the reaction [sodium arsenite results in increased cell population proliferation], in HaCaT Cells (PMID 36444808)
- 3-methyladenine inhibits the reaction [sodium arsenite results in increased cell projection morphogenesis], in Hepatic Stellate Cells, Cell Line, Transformed (PMID 38477077)
- Chloroquine inhibits the reaction [sodium arsenite results in increased cell projection morphogenesis], in Hepatic Stellate Cells, Cell Line, Transformed (PMID 38477077)
- KDM1A protein affects the reaction [sodium arsenite results in increased cell projection morphogenesis], in Hepatic Stellate Cells, Cell Line, Transformed (PMID 38477077)
- SESN2 protein affects the reaction [sodium arsenite results in increased cell projection morphogenesis], in Hepatic Stellate Cells, Cell Line, Transformed (PMID 38477077)
- sodium arsenite results in increased cell projection morphogenesis, in Hepatic Stellate Cells, Cell Line, Transformed (PMID 38477077)
- Ascorbic Acid inhibits the reaction [sodium arsenite results in decreased cell redox homeostasis], in Bronchi, Epithelial Cells, Cell Line, Transformed (PMID 33388378)
- Ascorbic Acid inhibits the reaction [[sodium arsenite results in decreased cell redox homeostasis] which results in decreased abundance of Sulfhydryl Compounds], in Bronchi, Epithelial Cells, Cell Line, Transformed (PMID 33388378)
- protocatechualdehyde inhibits the reaction [sodium arsenite results in decreased cell redox homeostasis], in Erythrocytes (PMID 29732668)
- protocatechualdehyde inhibits the reaction [[sodium arsenite results in decreased cell redox homeostasis] which results in decreased abundance of Antioxidants], in Erythrocytes (PMID 29732668)
- protocatechualdehyde inhibits the reaction [[sodium arsenite results in decreased cell redox homeostasis] which results in decreased abundance of Sulfhydryl Compounds], in Erythrocytes (PMID 29732668)
- protocatechualdehyde inhibits the reaction [[sodium arsenite results in decreased cell redox homeostasis] which results in increased abundance of Free Radicals], in Erythrocytes (PMID 29732668)
- sodium arsenite results in decreased cell redox homeostasis, in Erythrocytes (PMID 29732668)
- sodium arsenite results in decreased cell redox homeostasis, in Bronchi, Epithelial Cells, Cell Line, Transformed (PMID 33388378)
- [sodium arsenite results in decreased cell redox homeostasis] which results in decreased abundance of Antioxidants, in Erythrocytes (PMID 29732668)
- [sodium arsenite results in decreased cell redox homeostasis] which results in decreased abundance of Sulfhydryl Compounds, in Erythrocytes (PMID 29732668)
- [sodium arsenite results in decreased cell redox homeostasis] which results in decreased abundance of Sulfhydryl Compounds, in Bronchi, Epithelial Cells, Cell Line, Transformed (PMID 33388378)
- [sodium arsenite results in decreased cell redox homeostasis] which results in increased abundance of Free Radicals, in Erythrocytes (PMID 29732668)
- TET1 protein inhibits the reaction [sodium arsenite results in decreased cell redox homeostasis], in Bronchi, Epithelial Cells, Cell Line, Transformed (PMID 33388378)
- TET1 protein inhibits the reaction [[sodium arsenite results in decreased cell redox homeostasis] which results in decreased abundance of Sulfhydryl Compounds], in Bronchi, Epithelial Cells, Cell Line, Transformed (PMID 33388378)
- TET2 protein inhibits the reaction [sodium arsenite results in decreased cell redox homeostasis], in Bronchi, Epithelial Cells, Cell Line, Transformed (PMID 33388378)
- TET2 protein inhibits the reaction [[sodium arsenite results in decreased cell redox homeostasis] which results in decreased abundance of Sulfhydryl Compounds], in Bronchi, Epithelial Cells, Cell Line, Transformed (PMID 33388378)
- 2-aminoethoxydiphenyl borate affects the reaction [[sodium arsenite results in increased abundance of arsenite] which affects cellular calcium ion homeostasis], in HeLa Cells (PMID 34453993)
- 2-aminoethoxydiphenyl borate affects the reaction [[sodium arsenite results in increased abundance of arsenite] which affects cellular calcium ion homeostasis], in U937 Cells (PMID 34453993)
- oxymatrine inhibits the reaction [sodium arsenite affects cellular calcium ion homeostasis], in Hepatic Stellate Cells, Cell Line, Transformed (PMID 33241020)
- Ryanodine affects the reaction [[sodium arsenite results in increased abundance of arsenite] which affects cellular calcium ion homeostasis], in HeLa Cells (PMID 34453993)
- Ryanodine affects the reaction [[sodium arsenite results in increased abundance of arsenite] which affects cellular calcium ion homeostasis], in U937 Cells (PMID 34453993)
- sodium arsenite affects cellular calcium ion homeostasis, in Ureter, Cell Line, Transformed (PMID 29528074)
- sodium arsenite affects cellular calcium ion homeostasis, in U937 Cells (PMID 31647942)
- sodium arsenite affects cellular calcium ion homeostasis, in Hepatic Stellate Cells, Cell Line, Transformed (PMID 33241020)
- [sodium arsenite results in increased abundance of arsenite] which affects cellular calcium ion homeostasis, in HeLa Cells (PMID 34453993)
- [sodium arsenite results in increased abundance of arsenite] which affects cellular calcium ion homeostasis, in U937 Cells (PMID 34453993)
